Pathway figure: Action mechanism of metformin in the liver and gastrointestinal (GI) tract
Paper: The Pathophysiological Mechanism and Clinical Treatment of Polycystic Ovary Syndrome: A Molecular and Cellular Review of the Literature. Kai-Jung Chang, et al. Int J Mol Sci. 2024 Aug;25(16). PMC11354688, F8
Automatic matches of the figure's words to Homo sapiens gene names (unchecked): PRKAA1, PRKAA2, PRKAB1, PRKAB2, PRKAG1, PRKAG2, PRKAG3, ATIC, PCK2, G6PC1, G6PC2, G6PC3, GNAO1, GNAI1, GNAI2, GNAI3, GNAT1, GNAT2, GNAT3, GNAZ, GCG, GLP1R, ZGLP1

Caption: The action mechanism of metformin in the liver and gastrointestinal (GI) tract. Metformin boosts the AMPK pathway in the liver through the lysosomal pathway and an increase (↑) of ADP:ATP and AMP:ADP ratios. A series of reactions can lead to the decrease (↓) of gluconeogenesis. On the other hand, metformin causes a change in gut microbiota in the GI tract, as well as an increase (↑) in GLP-1 secretion, which further enhances (↑) the glycolytic pathway. Finally, the action of metformin results in increased sugar consumption and decreased sugar production
